Reaction: 13'-hydroxy-gama-tocopherol (MNXM33319) + NADP(+) (MNXM5) + H2O (WATER) = Gamma-Tocopherol (MNXM733036) + O2 (MNXM735438) + NADPH (MNXM738702)
Not balanced or not checked.
Compounds:
- 13'-hydroxy-gama-tocopherol (MNXM33319; biggM:CE5655), C28H48O3, charge 0, SMILES CC1=C(O)C=C2CC[C@@](C)(CCC[C@@H](C)CCC[C@@H](C)CCCC(C)CO)OC2=C1C
- NADP(+) (MNXM5; chebi:58349), C21H25N7O17P3, charge -3, SMILES NC(=O)C1=CC=C[N+]([C@@H]2O[C@H](COP(=O)([O-])OP(=O)([O-])OC[C@H]3O[C@@H](N4C=NC5=C4N=CN=C5N)[C@H](OP(=O)([O-])[O-])[C@@H]3O)[C@@H](O)[C@H]2O)=C1
- H2O (WATER; mnx:WATER), H2O, charge 0, SMILES [H]O[H]
- Gamma-Tocopherol (MNXM733036; biggM:gtocophe)
- O2 (MNXM735438; chebi:15379), O2, charge 0, SMILES O=O
- NADPH (MNXM738702; chebi:57783), C21H26N7O17P3, charge -4, SMILES NC(=O)C1=CN([C@@H]2O[C@H](COP(=O)([O-])OP(=O)([O-])OC[C@H]3O[C@@H](N4C=NC5=C4N=CN=C5N)[C@H](OP(=O)([O-])[O-])[C@@H]3O)[C@@H](O)[C@H]2O)C=CC1

The same reaction in each source database:
- BiGG: H2O H2O + Nicotinamide adenine dinucleotide phosphate + 13'-hydroxy-gama-tocopherol = H+ + Nicotinamide adenine dinucleotide phosphate - reduced + O2 O2 + Gamma-Tocopherol

Names: RE2382

Source identifiers: BiGG RE2382C, BiGG RE2382R
MetaNetX MNXR103661
